Pathway figure: Generation of Leydig-like cells: approaches, characterization, and challenges
Paper: Generation of Leydig-like cells: approaches, characterization, and challenges. Zhao-Hui Li, et al. Asian J Androl. 2022 Jul-Aug;24(4):335-344. PMC9295467, F2
Possible Homo sapiens genes, matched automatically to the figure's text: CYP11A1, STAR, CYP17A1, SCARB1, HSD17B3, LHCGR

Caption: Diagram of the canonical steroidogenesis process in LCs. The steroidogenic signaling of ALCs are triggered by LH. LH binds to the LHCGR and activates adenylyl cyclase, resulting in the increase of cAMP concentration and cAMP-dependent phosphorylation of proteins through PKA. Cholesterol then is transferred into mitochondria and converted to pregnenolone by CYP11A1. In rodent model, the pregnenolone is mainly metabolized into progesterone, androstenedione, and testosterone by HSD3B1, CYP17A1, and HSD17B3, respectively, in the smooth endoplasmic reticulum (named Δ4 pathway). In human, the pregnenolone is mainly metabolized into dehydroepiandrosterone, androstenediol, androstenedione, and testosterone by HSD3B2, CYP17A1, and HSD17B3, respectively (named Δ5 pathway). The yellow and blue arrows represent the Δ5 pathway and Δ4 pathway, respectively. AC: adenylyl cyclase; ATP: adenosine triphosphate; LCs: Leydig cells; cAMP: cyclic adenosine monophosphate; CYP11A1: cholesterol side-chain cleavage cytochrome P450 enzyme; CYP17A1: cytochrome P450 17-alpha-hydroxylase/17,20-lyase; Gs: G proteins; HSD17B3: type 3 17β-hydroxysteroid dehydrogenase; HSD3B1: 3β-hydroxysteroid dehydrogenase 1; HSD3B2: 3β-hydroxysteroid dehydrogenase 2; LH: luteinizing hormone; LHCGR: luteinizing hormone/choriogonadotropin receptor; PKA: protein kinase A; SCARB1: scavenger receptor class b member 1; StAR: steroidogenic acute regulatory protein.
